Relations of Homo sapiens LPGAT1 in KEGG, through Pathway Commons
The pairs below are inferred automatically from reactions and complexes. Any citations are for those, not for the pair itself.

LPGAT1 catalyses a step that follows the step catalysed by AWAT2; LPCAT2; SOAT1.
LPGAT1 catalyses a step that precedes the step catalysed by AACS [PMID 7061490, 12623130, 15485873, 16243729, 16704971, 16864775 and 3 more]; AANAT; AASDHPPT [PMID 11286508, 12815048, 15485873, 16243729, 16704971, 16864775 and 1 more]; ACAA1; ACAA2; ACAT1; ACOT2; ACSL4 [PMID 11889465, 12525535, 15485873, 16243729, 16704971, 16864775 and 3 more]; ACSM5; ACSS2 [PMID 10843999, 15485873, 16243729, 16704971, 16864775, 18458083]; AKR1B10; ALAS1; ALAS2; ALDH6A1; ASAH1; AWAT2; BAAT; CERS1; CES5A; COASY; CPT1A [PMID 6361812, 8132483, 14598172, 18175080, 20591710]; CPT1B [PMID 6361812, 8132483, 14598172, 18175080, 20591710]; CPT1C [PMID 6361812, 8132483, 14598172, 18175080, 20591710]; CPT2 [PMID 6361812, 8132483, 14598172, 18175080, 20591710]; DLAT.
LPGAT1 catalyses a step that precedes the step catalysed by DLD; DLST; ELOVL6; GCAT; HIBCH; LPCAT2; NAGS; OGDH; OGDHL; PAFAH2; PDHB; PIGW; PPT1; SAT2; SCP2; SLC27A5 [PMID 10479480, 10749848, 11980911, 15485873, 16243729, 16704971 and 2 more]; SOAT1; SPTLC1; SUCLA2; SUCLG1; SUCLG2.